Pathway: XMP biosynthesis via de novo pathway
Organism: Helicobacter pylori (strain ATCC 700392 / 26695) (Campylobacter pylori)

Class: Purine metabolism

Sub-pathway: XMP from IMP
Step 1 of 1: Inosine-5'-monophosphate dehydrogenase, gene guaB (HP_0829), UniProt P56088, EC 1.1.1.205
  IMP + NAD(+) + H2O = XMP + NADH + H(+) [RHEA:11708]
  Cofactors: K(+)
  Regulation: Mycophenolic acid (MPA) is a non-competitive inhibitor that prevents formation of the closed enzyme conformation by binding to the same site as the amobile flap. In contrast, mizoribine monophosphate (MZP) is a competitive inhibitor that induces the closed conformation. MPA is a potent inhibitor of mammalian IMPDHs but a poor inhibitor of the bacterial enzymes. MZP is a more potent inhibitor of bacterial IMPDH.
  Evidence for the pathway: by sequence model
